3-deoxy-D-manno-octulosonate biosynthesis in Shewanella baltica (strain OS185)

Class: Carbohydrate biosynthesis

Sub-pathway: 3-deoxy-D-manno-octulosonate from D-ribulose 5-phosphate
Step 2 of 3: 2-dehydro-3-deoxyphosphooctonate aldolase, gene kdsA (Shew185_3608), UniProt A6WSE4, EC 2.5.1.55
  D-arabinose 5-phosphate + phosphoenolpyruvate + H2O = 3-deoxy-alpha-D-manno-2-octulosonate-8-phosphate + phosphate [RHEA:14053]
  Location: Cytoplasm
  Evidence for the pathway: by sequence model
